Organism: Homo sapiens
Source: OmniPath curated transcription factor targets

Targets, with the resources that list them (5):
- BMP7 (bone morphogenetic protein 7): CollecTRI, TRRUST; PMID 17452977
- BRCA1 (BRCA1 DNA repair associated): CollecTRI, TRRUST; PMID 11751867, 12925972
- DLG4 (discs large MAGUK scaffold protein 4): CollecTRI, TRRUST; PMID 18424056
- ESR1 (estrogen receptor 1): CollecTRI, TRRUST; PMID 16288053
- MTA1 (metastasis associated 1): CollecTRI, TRRUST; PMID 16288053

Transcription factor: LMO4 (LIM domain only 4)
